Ortholog: Ras homolog gene family, member Q
KEGG ortholog K07194
Symbol: RHOQ, TC10

Pathways
Insulin signaling pathway (map04910)

Functional classification
KEGG Orthology (KO) > Brite Hierarchies > Protein families: genetic information processing > Membrane trafficking
KEGG Orthology (KO) > Brite Hierarchies > Protein families: signaling and cellular processes > GTP-binding proteins
Membrane trafficking > Exocytosis > Small GTPases and associated proteins > Rho GTPases
GTP-binding proteins > Small (monomeric) G-proteins > Rho Family > Rac/Cdc42 [OT]

Genes in model organisms
Homo sapiens (human): RHOQ
Mus musculus (house mouse): Rhoq
Rattus norvegicus (rat): Rhoq
Danio rerio (zebrafish): rhoq

References
Cheng J et al. Regulation of cystic fibrosis transmembrane regulator trafficking and protein expression by a Rho family small GTPase TC10. J Biol Chem 280:3731-9 (2005) doi:10.1074/jbc.M410026200
Drivas GT et al. Characterization of four novel ras-like genes expressed in a human teratocarcinoma cell line. Mol Cell Biol 10:1793-8 (1990) PMID:2108320
